Possible Homo sapiens genes, matched automatically to the figure's text: ST8SIA1, ST3GAL5, ST8SIA3, B4GALNT1, B3GALT4, ST3GAL2, ST8SIA5

Caption: Biosynthetic pathway for the ganglio-series of glycosphingolipids. Gangliosides are named according to the simplified nomenclature of Svennerholm (): the “ganglio” core containing four saccharide residues is designated by the letter G, followed by a letter designating the total number of sialic acids (M, mono; D, di; T, tri; Q, tetra; P, penta; A, asilo, none). The following number represents the length of the ganglio core, with 1 representing the full four-saccharide core, and shorter structures having higher numbers. Lower case letters designate the number of sialic acids linked to the internal Gal residue (a=1, b=2) and Greek letters indicate number of sialic acids linked to the GalNAc residue (α=1, β=2). Glycosyltransferase genes are represented by boxes. Gangliosides are represented by circles. Shade code represent gene expression and ganglioside level changes found in the present study: light grey indicates changes in the R6/1 transgenic mouse; black indicates changes in human HD caudate; dark grey, indicates changes in both, human and mouse. Based on KEGG Pathway Database, reference pathway mim00604 (www.kegg.com/kegg/pathway.html)
Paper: Glycolipid and Ganglioside Metabolism Imbalances In Huntington’s Disease. Paula A. Desplats, et al. Neurobiol Dis. ;27(3):265-277. PMC2082128, F7
Pathway figure: Biosynthetic pathway for the ganglio-series of glycosphingolipids
